ANKUB1 (Homo sapiens): relations recorded in Comparative Toxicogenomics Database
Gene-to-gene relations here were derived automatically, often by joining two papers through a shared chemical. They need not mean that one gene acts on the other.

ANKUB1 has its expression controlled by TGFB1 [PMID 30165855].
ANKUB1 has its state changed by CXCL8 [PMID 25435355, 28238931]; HSPA1A [PMID 25435355, 31730894].
ANKUB1 is affected by 17beta-estradiol [PMID 30165855]; aflatoxin B1 [PMID 27153756]; benzo[a]pyrene [PMID 25435355, 27901495]; cisplatin [PMID 27392435]; ivermectin [PMID 32959892]; methotrexate [PMID 24449571]; methylisothiazolinone [PMID 31629900].